Curated chemical-gene interactions, Comparative Toxicogenomics Database
Organism: Mus musculus

Interactions in context:
- [the compound binds to and results in decreased activity of HTR1A protein] which results in decreased susceptibility to Methamphetamine (PMID 15213358)

Compound: 1-(2-methoxyphenyl)-4-(4-(2-phthalimido)butyl)piperazine (MeSH C058895)
